# TFPI
Organism: Homo sapiens
Protein name: Tissue factor pathway inhibitor

Receptors in cell-cell communication lists:
1. VLDLR (Very low-density lipoprotein receptor): listed by Baccin 2019 (via LIANA), CellTalkDB, Cellinker (via LIANA), ConnectomeDB2025, EMBRACE (via LIANA), LIANA consensus, LRdb, NicheNet v1, NicheNet v2, OmniPath ligrecextra, Ramilowski 2015, Raredon 2019, connectomeDB2020, iTALK; secreted ligand; literature supported; stimulation; Vasoactive; PMID 11278667
2. LRP1 (Prolow-density lipoprotein receptor-related protein 1): listed by Baccin 2019 (via LIANA), CellTalkDB, ConnectomeDB2025, EMBRACE (via LIANA), LIANA consensus, LRdb, NicheNet v1, NicheNet v2, OmniPath ligrecextra, Ramilowski 2015, Raredon 2019, connectomeDB2020, iTALK; secreted ligand; inferred from the human pair; literature supported; stimulation; Vasoactive; PMID 8824219
3. SDC4 (Syndecan-4): listed by CellTalkDB, ConnectomeDB2025, EMBRACE (via LIANA), ICELLNET v2, LIANA consensus, LRdb, NicheNet v2, OmniPath ligrecextra, Ramilowski 2015, iTALK; Cell adhesion; putative; PMID 8621465, 32196115
4. F3 (Tissue factor): listed by CellTalkDB, EMBRACE (via LIANA), LIANA consensus, LRdb, NicheNet v1, NicheNet v2, OmniPath ligrecextra, Ramilowski 2015, iTALK; putative; predicted; inhibition; PMID 22197177
5. F10 (Coagulation factor X): listed by NicheNet v2